USMG5: innate immunity interactions
Curated in InnateDB. Organism: Homo sapiens.

RNF2 interacts with USMG5 (physical association). coimmunoprecipitation, epithelial cell, prostate gland, PMID 24457600; affinity chromatography technology, PMID 24457600